Organism: Escherichia coli ED1a
Category: Metabolite Pathway / Metabolic

Proteins
PurB

Genes in the diagram
asnB, nadB, aspA, purA, argG, argH, pyrI, pyrB, aspC, asnA, purB

Description
Aspartate is synthesized from and broken down to oxaloacetate, a TCA cycle intermediate, via a reversible transamination reaction with glutamate. This reaction is catalyzed by the aminotransferase AspC or TyrB. Aspartate is a component of proteins and is involved in many biosyntheses pathways like NAD biosynthesis and beta-alanine metabolism. Aspartate can also be synthesized from fumaric acid through an aspartate ammonia lyase. Aspartate also participates in the synthesis of L-asparagine through two different methods, either through aspartate ammonia ligase or asparagine synthetase B. Aspartate is also a precursor of fumaric acid. Again it has two possible ways of synthesizing it. First set of reactions follows an adenylo succinate synthetase that yields adenylsuccinic acid and then adenylosuccinate lyase in turns leads to fumaric acid. The second way is through argininosuccinate synthase that yields argininosuccinic acid and then argininosuccinate lyase in turns leads to fumaric acid.

References
PMID 1973930, PMID 8905232, PMID 9278503, PMID 2841129, PMID 2187483, PMID 10425677, PMID 3541901, PMID 2987841, PMID 7610040, PMID 3058695, PMID 2123815, PMID 16738553, PMID 8265357, PMID 3912513, PMID 6364131, PMID 6302686, PMID 2459698, PMID 6300835, PMID 3897210, PMID 3521591

Pathway: Aspartate Metabolism (SMP0387464)